bcl9 (ZFIN:ZDB-GENE-090313-135)
GO-CAM causal activity model. Organism: Danio rerio.

Annotated activities:
- bcl9 acts causally upstream of or within embryonic viscerocranium morphogenesis [PMID 30366904]
- bcl9 acts causally upstream of or within regulation of canonical Wnt signaling pathway (part of heart development) [PMID 30366904]